3-oxoacyl-[acyl-carrier-protein] reductase (fabG, b1093, UniProt P0AEK2); also called 3-ketoacyl-acyl carrier protein reductase

Organism: Escherichia coli K-12 MG1655
EC: 1.1.1.100
General function: Involved in 3-oxoacyl-[acyl-carrier-protein] reductase (NADPH) activity
Specific function: (3R)-3-hydroxyacyl-[acyl-carrier-protein] + NADP(+) = 3-oxoacyl-[acyl-carrier-protein] + NADPH

Reactions:
(3R)-3-Hydroxybutanoyl-[acyl-carrier protein] + NADP <=> Acetoacetyl-[acp] + NADPH + Hydrogen ion
(3R)-3-Hydroxydecanoyl-[acyl-carrier protein] + NADP <=> 3-Oxodecanoyl-[acp] + NADPH
(3R)-3-Hydroxyoctanoyl-[acyl-carrier protein] + NADP <=> 3-Oxooctanoyl-[acp] + NADPH + Hydrogen ion
(3R)-3-Hydroxypalmitoyl-[acyl-carrier protein] + NADP <=> 3-Oxohexadecanoyl-[acp] + NADPH + Hydrogen ion
(3R)-3-Hydroxytetradecanoyl-[acyl-carrier protein] + NADP <=> 3-Oxotetradecanoyl-[acp] + NADPH + Hydrogen ion
(R)-3-Hydroxyhexanoyl-[acp] + NADP <=> 3-Oxohexanoyl-[acp] + NADPH + Hydrogen ion
(R)-3-Hydroxydodecanoyl-[acp] + NADP <=> 3-Oxododecanoyl-[acp] + NADPH + Hydrogen ion
3-Oxooctadecanoyl-CoA + NADPH + Hydrogen ion <=> 3-Hydroxyoctadecanoyl-CoA + NADP
3-Oxostearoyl-[acp] + NADPH + Hydrogen ion <=> 3-Hydroxyoctadecanoyl-[acp] + NADP
3-Ketoglutaryl-[acp] methyl ester + NADPH + Hydrogen ion => NADP + a 3R-hydroxyglutaryl-[acp] methyl ester
3-Ketopimeloyl-[acp] methyl ester + NADPH + Hydrogen ion => NADP + 3-Hydroxypimeloyl-[acp] methyl ester
3-oxo-cis-Δ5-dodecenoyl-[acp]  + Hydrogen ion + NADPH => 3R-hydroxy cis Δ9-hexadecenoyl-[acp] + NADP
a 3-oxo-cis-Δ7-tetradecenoyl-[acp]  + Hydrogen ion + NADPH => a 3R-hydroxy cis Δ7-tetradecenoyl-[acp] + NADP
3-oxo-cis-Δ9-hexadecenoyl-[acp]  + Hydrogen ion + NADPH => NADP + 3R-hydroxy cis Δ9-hexadecenoyl-[acp]
3-oxo-cis-vaccenoyl-[acp]  + Hydrogen ion + NADPH => NADP + (R)-3-hydroxy-cis-vaccenoyl-[acp]
3-oxoacyl-[acp]  + Hydrogen ion + NADPH => NADP + (3R)-3-hydroxyacyl-[acyl-carrier protein]
acetoacetyl-[acp] + Hydrogen ion + NADPH => NADP + (R)-3-hydroxybutanoyl-[acp]
3-oxo-hexanoyl-[acp]  + Hydrogen ion + NADPH => (R)-3-hydroxyhexanoyl-[acp] + NADP
3-oxo-octanoyl-[acp]  + Hydrogen ion + NADPH => NADP + (R)-3-hydroxyoctanoyl-[acp]
3-oxo-decanoyl-[acp]  + Hydrogen ion + NADPH => NADP + an (R)-3-hydroxydecanoyl-[acp]
3-oxo-dodecanoyl-[acp]  + Hydrogen ion + NADPH => NADP + (R)-3-hydroxydodecanoyl-[acp]
3-oxo-myristoyl-[acp]  + Hydrogen ion + NADPH => NADP + (3R)-3-hydroxymyristoyl-[acp]
3-oxo-palmitoyl-[acp]  + Hydrogen ion + NADPH => NADP + (R)-3-hydroxypalmitoyl-[acp]
3-oxo-cis-Δ5-dodecenoyl-[acp]  + Hydrogen ion + NADPH => NADP + a (3R)-hydroxy cis Δ5-dodecenoyl-[acp]
3 -oxo-cis-dodec-5-enoyl-[acyl-carrier protein] + Hydrogen ion + NADPH => (R)-3-hydroxy-cis-dodec-5-enoyl-[acyl-carrier protein] + NADP
3 -oxo-cis-myristol-7-eoyl-[acyl-carrier protein] + Hydrogen ion + NADPH => (R)-3-hydroxy-cis-myristol-7-eoyl-[acyl-carrier protein] + NADP
3 -oxo-cis-palm-9-eoyl-[acyl-carrier protein] + Hydrogen ion + NADPH => (R)-3-hydroxy-cis-palm-9-eoyl-[acyl-carrier protein] + NADP
3 -oxo-cis-vacc-11-enoyl-[acyl-carrier protein] + Hydrogen ion + NADPH => (R)-3-hydroxy-cis-vacc-11-enoyl-[acyl-carrier protein] + NADP
3 -Oxodecanoyl-[acyl-carrier protein] + Hydrogen ion + NADPH <=> (R)-3-Hydroxydecanoyl-[acyl-carrier protein] + NADP
3 -Oxododecanoyl-[acyl-carrier protein] + Hydrogen ion + NADPH <=> (R)-3-Hydroxydodecanoyl-[acyl-carrier protein] + NADP
3 -Oxohexadecanoyl-[acyl-carrier protein] + Hydrogen ion + NADPH <=> R-3-hydroxypalmitoyl-[acyl-carrier protein] + NADP
3 -Oxohexanoyl-[acyl-carrier protein] + Hydrogen ion + NADPH <=> (R)-3-Hydroxyhexanoyl-[acyl-carrier protein] + NADP
3 -Oxooctadecanoyl-[acyl-carrier protein] + Hydrogen ion + NADPH <=> (R)-3-Hydroxyoctadecanoyl-[acyl-carrier protein] + NADP
3 -Oxooctanoyl-[acyl-carrier protein] + Hydrogen ion + NADPH <=> (R)-3-Hydroxyoctanoyl-[acyl-carrier protein] + NADP
3 -Oxotetradecanoyl-[acyl-carrier protein] + Hydrogen ion + NADPH <=> (R)-3-Hydroxytetradecanoyl-[acyl-carrier protein] + NADP
Acetoacetyl-ACP + Hydrogen ion + NADPH <=> (3R)-3-Hydroxyacyl-[acyl-carrier protein] + NADP
Hydrogen ion + NADPH + 3 -Oxo-glutaryl-[acyl-carrier protein] methyl ester => 3 -Hydroxyglutaryl-[acyl-carrier protein] methyl ester + NADP
Hydrogen ion + NADPH + 3 -Oxo-pimeloyl-[acyl-carrier protein] methyl ester => 3 -Hydroxypimeloyl-[acyl-carrier protein] methyl ester + NADP
(3R)-3-hydroxyacyl-[acyl-carrier-protein] + NADP => 3-oxoacyl-[acyl-carrier-protein] + NADPH

Metabolites:
3-Oxooctadecanoyl-CoA; Heptadecenoic acid; Hydrogen ion; Margaric acid; NADP; NADPH

Gene Ontology:
Function: 3-oxoacyl-[acyl-carrier-protein] reductase activity; acyltransferase activity; binding; catalytic activity; fatty acid synthase activity; NAD or NADH binding; nucleotide binding; oxidoreductase activity; transferase activity; transferase activity, transferring acyl groups; transferase activity, transferring acyl groups other than amino-acyl groups
Process: carboxylic acid metabolic process; cellular metabolic process; fatty acid biosynthetic process; fatty acid metabolic process; metabolic process; monocarboxylic acid metabolic process; organic acid metabolic process; oxidation reduction; oxoacid metabolic process

References:
PMID 9278503, PMID 16738553, PMID 8905232, PMID 11669613, PMID 1556094, PMID 1314802